Ortholog: AAA family ATPase
KEGG ortholog K07392
Symbol: PRS2

Functional classification:
KEGG Orthology (KO) > Not Included in Pathway or Brite > Unclassified: genetic information processing > Protein processing

Cross-references:
COG: COG1223
